Type: complex
Organism: Homo sapiens

Curated causal relations that act on it:
- COPS2 (COP9 signalosome complex subunit 2) is a component of [this complex].
  Evidence (PMID 18850735; Homo sapiens): The COP9 signalosome (CSN) is a multiprotein complex that plays a critical role in diverse cellular and developmental processes in various eukaryotic organisms. we have performed a comprehensive proteomic analysis of the human CSN complex using a new purification method and quantitative mass spectrometry. Purification of the human CSN complex from a stable 293 cell line expressing N-terminal HBTH-tagged CSN5 subunit was achieved by high-affinity streptavidin binding with TEV cleavage elution.
- COPS3 (COP9 signalosome complex subunit 3) is a component of [this complex].
  Evidence (PMID 18850735; Homo sapiens): The COP9 signalosome (CSN) is a multiprotein complex that plays a critical role in diverse cellular and developmental processes in various eukaryotic organisms. we have performed a comprehensive proteomic analysis of the human CSN complex using a new purification method and quantitative mass spectrometry. Purification of the human CSN complex from a stable 293 cell line expressing N-terminal HBTH-tagged CSN5 subunit was achieved by high-affinity streptavidin binding with TEV cleavage elution.
- COPS4 (COP9 signalosome complex subunit 4) is a component of [this complex].
  Evidence (PMID 18850735; Homo sapiens): The COP9 signalosome (CSN) is a multiprotein complex that plays a critical role in diverse cellular and developmental processes in various eukaryotic organisms. we have performed a comprehensive proteomic analysis of the human CSN complex using a new purification method and quantitative mass spectrometry. Purification of the human CSN complex from a stable 293 cell line expressing N-terminal HBTH-tagged CSN5 subunit was achieved by high-affinity streptavidin binding with TEV cleavage elution.
- COPS5 (COP9 signalosome complex subunit 5) is a component of [this complex].
  Evidence (PMID 18850735; Homo sapiens): The COP9 signalosome (CSN) is a multiprotein complex that plays a critical role in diverse cellular and developmental processes in various eukaryotic organisms. we have performed a comprehensive proteomic analysis of the human CSN complex using a new purification method and quantitative mass spectrometry. Purification of the human CSN complex from a stable 293 cell line expressing N-terminal HBTH-tagged CSN5 subunit was achieved by high-affinity streptavidin binding with TEV cleavage elution.
- COPS6 (COP9 signalosome complex subunit 6) is a component of [this complex].
  Evidence (PMID 18850735; Homo sapiens): The COP9 signalosome (CSN) is a multiprotein complex that plays a critical role in diverse cellular and developmental processes in various eukaryotic organisms. we have performed a comprehensive proteomic analysis of the human CSN complex using a new purification method and quantitative mass spectrometry. Purification of the human CSN complex from a stable 293 cell line expressing N-terminal HBTH-tagged CSN5 subunit was achieved by high-affinity streptavidin binding with TEV cleavage elution.
- COPS7B (COP9 signalosome complex subunit 7b) is a component of [this complex].
  Evidence (PMID 18850735; Homo sapiens): The COP9 signalosome (CSN) is a multiprotein complex that plays a critical role in diverse cellular and developmental processes in various eukaryotic organisms. we have performed a comprehensive proteomic analysis of the human CSN complex using a new purification method and quantitative mass spectrometry. Purification of the human CSN complex from a stable 293 cell line expressing N-terminal HBTH-tagged CSN5 subunit was achieved by high-affinity streptavidin binding with TEV cleavage elution.
- COPS8 (COP9 signalosome complex subunit 8) is a component of [this complex].
  Evidence (PMID 18850735; Homo sapiens): The COP9 signalosome (CSN) is a multiprotein complex that plays a critical role in diverse cellular and developmental processes in various eukaryotic organisms. we have performed a comprehensive proteomic analysis of the human CSN complex using a new purification method and quantitative mass spectrometry. Purification of the human CSN complex from a stable 293 cell line expressing N-terminal HBTH-tagged CSN5 subunit was achieved by high-affinity streptavidin binding with TEV cleavage elution.
- GPS1 (COP9 signalosome complex subunit 1) is a component of [this complex].
  Evidence (PMID 18850735; Homo sapiens): The COP9 signalosome (CSN) is a multiprotein complex that plays a critical role in diverse cellular and developmental processes in various eukaryotic organisms. we have performed a comprehensive proteomic analysis of the human CSN complex using a new purification method and quantitative mass spectrometry. Purification of the human CSN complex from a stable 293 cell line expressing N-terminal HBTH-tagged CSN5 subunit was achieved by high-affinity streptavidin binding with TEV cleavage elution.

Regulated entity: COP9 signalosome variant 2
Identifier: SIGNOR-C487
Members: COPS2, GPS1, COPS6, COPS5, COPS8, COPS4, COPS7B, COPS3